# (3R)-3-hydroxyoctanoyl-[acyl-carrier-protein]:NADP+ oxidoreductase
KEGG reaction R04536

Equation:
(3R)-3-Hydroxyoctanoyl-[acyl-carrier protein] + NADP+ <=> 3-Oxooctanoyl-[acp] + NADPH + H+

Compounds:
  NADPH (C00005, C21H30N7O17P3)
  NADP+ (C00006, C21H29N7O17P3)
  H+ (C00080, H)
  (3R)-3-Hydroxyoctanoyl-[acyl-carrier protein] (C04620, C8H15O2SR)
  3-Oxooctanoyl-[acp] (C05750, C8H13O2SR)

Substrate-product pairs:
  NADPH / NADP+ (RC00001)
  (3R)-3-Hydroxyoctanoyl-[acyl-carrier protein] / 3-Oxooctanoyl-[acp] (RC00029)

Pathways:
  Fatty acid biosynthesis (map00061)
  Metabolic pathways (map01100)
  Fatty acid metabolism (map01212)

Modules:
  Fatty acid biosynthesis, elongation (M00083)

Enzymes:
  3-oxoacyl-[acyl-carrier-protein] reductase (EC 1.1.1.100)
  fatty-acid synthase system (EC 2.3.1.85)
  fatty-acyl-CoA synthase system (EC 2.3.1.86)
  (EC 1.1.1.-)
  (EC 2.3.1.-)

Orthologs:
  3-oxoacyl-[acyl-carrier protein] reductase (fabG, OAR1, K00059): budding yeast OAR1; Arabidopsis AT1G24360, AT3G03980, AT3G04000, AT4G13180, AT5G18210; E. coli fabG
  fatty acid synthase, animal type (FASN, K00665): human FASN
  fatty acid synthase subunit alpha, fungi type (FAS2, K00667): budding yeast FAS2
  fatty acid synthase, bacteria type (fas, K11533)
  carbonyl reductase 4 / 3-oxoacyl-[acyl-carrier protein] reductase beta subunit (CBR4, K11539): human CBR4

References:
  Venkatesan R et al. Insights into mitochondrial fatty acid synthesis from the structure of heterotetrameric 3-ketoacyl-ACP reductase/3R-hydroxyacyl-CoA dehydrogenase. Nat Commun 5:4805 (2014) PMID:25203508
  Hiltunen JK et al. 17B-hydroxysteroid dehydrogenases as acyl thioester metabolizing enzymes. Mol Cell Endocrinol 489:107-118 (2019) PMID:30508570
